EC 1.1.1.120: galactose 1-dehydrogenase (NADP(+))

Class: Oxidoreductases (EC 1.-.-.-) > Acting on the CH-OH group of donors (EC 1.1.-.-) > With NAD(+) or NADP(+) as acceptor (EC 1.1.1.-)
Reaction catalysed:
- D-galactose + NADP(+) = D-galactono-1,5-lactone + NADPH + H(+)
Rhea reactions: D-galactose + NADP(+) = D-galactono-1,5-lactone + NADPH + H(+) (RHEA:18625)
Comments:
- Also acts on L-arabinose, 6-deoxy- and 2-deoxy-D-galactose.
Cofactors recorded on its proteins: Zn(2+) (2)
Pathways recorded on its proteins:
- Carbohydrate degradation; L-arabinose degradation via L-arabinono-1,4-lactone pathway (1)

Swiss-Prot proteins (15 in 15 organisms):
- Azospirillum brasilense: araA (Q53TZ2)
- Bos taurus (Bovine): DHDH (Q148L6)
- Canis lupus familiaris (Dog) (Canis familiaris): DHDH (Q9TV68)
- Danio rerio (Zebrafish) (Brachydanio rerio): dhdh (Q642M9)
- Homo sapiens (Human): DHDH (Q9UQ10)
- Macaca fascicularis (Crab-eating macaque) (Cynomolgus monkey): DHDH (Q9TQS6)
- Macaca fuscata fuscata (Japanese macaque): DHDH (Q7JK39)
- Mus musculus (Mouse): Dhdh (Q9DBB8)
- Oryctolagus cuniculus (Rabbit): DHDH (Q9TV70)
- Pongo abelii (Sumatran orangutan) (Pongo pygmaeus abelii): DHDH (Q5R5J5)
- Saccharolobus solfataricus (Sulfolobus solfataricus): gdh (O93715)
- Sus scrofa (Pig): DHDH (Q9TV69)
- Thermoplasma acidophilum (strain ATCC 25905 / DSM 1728 / JCM 9062 / NBRC 15155 / AMRC-C165): gdh (P13203)
- Xenopus laevis (African clawed frog): dhdh (Q6DKE0)
- Xenopus tropicalis (Western clawed frog) (Silurana tropicalis): dhdh (Q6DF30)
